Type: complex
Organism: Homo sapiens

Targets:
1. [this complex] up-regulates DNA_replication (phenotype) (indirect). PMID 32808929

Regulator: ORC
Identifier: SIGNOR-C419
Members: ORC5, ORC4, ORC1, ORC2, ORC3, ORC6